SBML model, repository ICB-DCM/solverstudy: kim2

Organism: Homo sapiens

Compartments: cytoplasm (size 1) GO:0005737; nucleus (size 1) GO:0005634

Species
- Dshi: symbol X1; in cytoplasm; initial 100; UniProt Q5TA35 DVL1
- bCatenin_ast: symbol X10; in cytoplasm; initial 0.9881; UniProt P35222 CTNNB1
- bCatenin: symbol X11; in nucleus; initial 42.7224; UniProt P35222 CTNNB1
- Axin: symbol X12; in cytoplasm; initial 0.0008; UniProt O15169 AXIN1
- TCF: symbol X13; in nucleus; initial 6.1879; UniProt Q9UJU2 LEF1
- bCatenin/TCF: symbol X14; in nucleus; initial 8.8121; UniProt P35222 CTNNB1; UniProt Q9UJU2 LEF1
- bCatenin/APC: symbol X15; in cytoplasm; initial 3.4392; UniProt O95996 APC2; UniProt P35222 CTNNB1
- Rasi: symbol X16; in cytoplasm; initial 200; UniProt P62070 RRAS2
- Rasa: symbol X17; in cytoplasm; initial 0; UniProt P62070 RRAS2
- Raf-1: symbol X18; in cytoplasm; initial 112.558; UniProt P04049 RAF1
- Raf-1_ast: symbol X19; in cytoplasm; initial 6.486; UniProt P04049 RAF1
- Dsha: symbol X2; in cytoplasm; initial 0; UniProt Q5TA35 DVL1
- MEK: symbol X20; in cytoplasm; initial 296.114; UniProt Q02750 MAP2K1
- MEK_ast: symbol X21; in cytoplasm; initial 3.8863; UniProt Q02750 MAP2K1
- ERK: symbol X22; in cytoplasm; initial 297.89; UniProt P28482 MAPK1
- ERK_ast: symbol X23; in cytoplasm; initial 2.1103; UniProt P28482 MAPK1
- Raf1/RKIP: symbol X24; in cytoplasm; initial 180.959; UniProt P04049 RAF1; UniProt P30086 PEBP1
- RKIP: symbol X25; in cytoplasm; initial 418.179; UniProt P30086 PEBP1
- RKIP_ast: symbol X26; in cytoplasm; initial 0.8619; UniProt P30086 PEBP1
- unknown molecule X: symbol X27; in cytoplasm; initial 10.263
- GSK3beta [cytoplasm]: symbol X28; initial 0.85544; UniProt P49841 GSK3B
- APC_ast/Axin_ast/GSK3beta: symbol X3; in cytoplasm; initial 0.0153; UniProt O95996 APC2; UniProt O15169 AXIN1; UniProt P49841 GSK3B; GO:0030877
- APC/Axin/GSK3beta: symbol X4; in cytoplasm; initial 0.0076; UniProt O95996 APC2; UniProt O15169 AXIN1; UniProt P49841 GSK3B; GO:0030877
- GSK3beta [cytoplasm]: symbol X5; initial 49.1372; UniProt P49841 GSK3B
- APC/Axin: symbol X6; in cytoplasm; initial 0.0015; UniProt O95996 APC2; UniProt O15169 AXIN1
- APC: symbol X7; in cytoplasm; initial 96.6019; UniProt O95996 APC2
- bCatenin/APC_Ast/Axin_ast/GSK3beta: symbol X8; in cytoplasm; initial 0.002; UniProt O95996 APC2; UniProt O15169 AXIN1; UniProt P49841 GSK3B; UniProt P35222 CTNNB1; GO:0030877
- bCatenin_ast/APC_ast/Axin_ast/GSK3beta: symbol X9; in cytoplasm; initial 0.002; UniProt O95996 APC2; UniProt O15169 AXIN1; UniProt P49841 GSK3B; UniProt P35222 CTNNB1; GO:0030877

Reactions
1. Dishevelled activation: Dshi => Dsha
   rate = cytoplasm * k1 * X1 * W
   GO:0017147
2. GSK.Axin/APC/bCatenin complex disassembly: bCatenin_ast/APC_ast/Axin_ast/GSK3beta => APC_ast/Axin_ast/GSK3beta + bCatenin_ast
   rate = cytoplasm * k10 * X9
   GO:0043624
3. Phosphorylated bCatenin degradation: bCatenin_ast => (nothing)
   rate = cytoplasm * k11 * X10
   GO:0030163
4. bCatenin synthesis: (nothing) => bCatenin
   rate = cytoplasm * V12
   GO:0006417
5. Unphosphorylated bCatenin degradation: bCatenin => (nothing)
   rate = nucleus * k13 * X11
   GO:0030163
6. Axin synthesis: (nothing) => Axin
   modifiers: bCatenin (raises the rate), bCatenin/TCF (raises the rate)
   rate = nucleus * (k14 + k21 * (X11 + X14))
   GO:0045727
7. Axin degradation: Axin => (nothing)
   rate = cytoplasm * k15 * X12
   GO:0030163
8. bCatenin/TCF complex formation: TCF + bCatenin <=> bCatenin/TCF
   rate = nucleus * (k_plus16 * X11 * X13 - k_minus16 * X14)
   GO:0008134, GO:0008013
9. APC/bCatenin complex formation: bCatenin + APC <=> bCatenin/APC
   rate = cytoplasm * (k_plus17 * X7 * X11 - k_minus17 * X15)
   GO:0005515
10. Ras activation: Rasi => Rasa
   modifier: ERK_ast
   rate = cytoplasm * Vmax1 * X16 * W / (Km1 + X16) * Ki / (Ki + X23)
   GO:0032856
11. Ras inactivation: Rasa => Rasi
   rate = cytoplasm * Vmax2 * X17 / (Km2 + X17)
   GO:0032318
12. Dishevelled inactivation: Dsha => Dshi
   rate = cytoplasm * k2 * X2
   GO:0030111
13. Raf activation: Raf-1 => Raf-1_ast
   modifier: Rasa (raises the rate)
   rate = cytoplasm * kcat1 * X17 * X18 / (Km3 + X18)
   GO:0000185
14. Raf inactivation: Raf-1_ast => Raf-1
   rate = cytoplasm * Vmax3 * X19 / (Km4 + X19)
   GO:0051390
15. MEK activation: MEK => MEK_ast
   modifier: Raf-1_ast (raises the rate)
   rate = cytoplasm * kcat2 * X19 * X20 / (Km5 + X20)
   EC 2.7.11.1, GO:0004709, GO:0000186
16. MEK inactivation: MEK_ast => MEK
   rate = cytoplasm * Vmax4 * X21 / (Km6 + X21)
   GO:0051389
17. ERK activation: ERK => ERK_ast
   modifier: MEK_ast (raises the rate)
   rate = cytoplasm * kcat3 * X21 * X22 / (Km7 + X22)
   GO:0000187, GO:0004708, EC 2.7.12.2
18. ERK inactivation: ERK_ast => ERK
   rate = cytoplasm * Vmax5 * X23 / (Km8 + X23)
   GO:0000188
19. Raf/RKIP complex disassembly: Raf1/RKIP => Raf-1 + RKIP_ast
   modifier: ERK_ast (raises the rate)
   rate = cytoplasm * kcat4 * X23 * X24 / (Km9 + X24)
   GO:0043624
20. Raf-RKIP complex formation: Raf-1 + RKIP <=> Raf1/RKIP
   rate = cytoplasm * (k18 * X18 * X25 - k19 * X24)
   GO:0005515
21. RKIP dephosphorylation: RKIP_ast => RKIP
   rate = cytoplasm * Vmax6 * X26 / (Km10 + X26)
   GO:0016311
22. Unknown factor-X formation: (nothing) => unknown molecule X
   modifier: bCatenin/TCF (raises the rate)
   rate = cytoplasm * kcat5 * X14^n1 / (Km11^n1 + X14^n1)
   GO:0045727
23. Dishevelled mediated GSK/Axin/APC complex disassembly: APC/Axin/GSK3beta => APC/Axin + GSK3beta [cytoplasm] (X5)
   modifier: Dsha (raises the rate)
   rate = cytoplasm * k3 * X2 * X4
   GO:0030177
24. Factor-X degradation: unknown molecule X => (nothing)
   rate = cytoplasm * k20 * X27
   GO:0030163
25. Factor-X mediated Raf activation: Raf-1 => Raf-1_ast
   modifier: unknown molecule X (raises the rate)
   rate = cytoplasm * kcat6 * X27 * X18 / (Km12 + X18)
   GO:0000185
26. ERK mediated GSK3beta phosphorylation: GSK3beta [cytoplasm] (X5) => GSK3beta [cytoplasm] (X28)
   modifier: ERK_ast (raises the rate)
   rate = cytoplasm * kcat7 * X23 * X5 / (Km13 + X5)
   EC 2.7.11.24, GO:0004707, GO:0016310
27. GSK3beta dephosphorylation: GSK3beta [cytoplasm] (X28) => GSK3beta [cytoplasm] (X5)
   rate = cytoplasm * Vmax7 * X28 / (Km14 + X28)
   GO:0016311
28. Activation of GSK/Axin/APC complex: APC/Axin/GSK3beta => APC_ast/Axin_ast/GSK3beta
   rate = cytoplasm * k4 * X4
   GO:0004674, EC 2.7.11.26
29. Inactivation of GSK/Axin/APC complex: APC_ast/Axin_ast/GSK3beta => APC/Axin/GSK3beta
   rate = cytoplasm * k5 * X3
   GO:0016311
30. GSK/Axin/APC complex reassembly: APC/Axin + GSK3beta [cytoplasm] (X5) <=> APC/Axin/GSK3beta
   rate = cytoplasm * (k_plus6 * X5 * X6 - k_minus6 * X4)
   GO:0043623
31. Axin/APC complex formation: Axin + APC <=> APC/Axin
   rate = cytoplasm * (k_plus7 * X7 * X12 - k_minus7 * X6)
   GO:0005515
32. bCatenin binding to GSK/Axin/APC complex: bCatenin + APC_ast/Axin_ast/GSK3beta <=> bCatenin/APC_Ast/Axin_ast/GSK3beta
   rate = cytoplasm * (k_plus8 * X3 * X11 - k_minus8 * X8)
   GO:0008013
33. bCatenin phosphorylation: bCatenin/APC_Ast/Axin_ast/GSK3beta => bCatenin_ast/APC_ast/Axin_ast/GSK3beta
   rate = cytoplasm * k9 * X8
   EC 2.7.11.26, GO:0004674

Rules and equations
- X13X14 = X13 + X14

Parameters
Ki = 9; Km1 = 10; Km10 = 12; Km11 = 15; Km12 = 15; Km13 = 15; Km14 = 15; Km2 = 8; Km3 = 15; Km4 = 15; Km5 = 15; Km6 = 15
Km7 = 15; Km8 = 15; Km9 = 9; V12 = 0.423; Vmax1 = 150; Vmax2 = 15; Vmax3 = 45; Vmax4 = 45; Vmax5 = 45; Vmax6 = 45; Vmax7 = 45; W = 0
flag_for_wnt_signal = 0; k1 = 0.182; k10 = 206; k11 = 0.417; k13 = 0.000257; k14 = 8.22e-05; k15 = 0.167; k18 = 0.15; k19 = 39; k2 = 0.0182; k20 = 0.015; k21 = 1e-06
k3 = 0.05; k4 = 0.267; k5 = 0.133; k9 = 206; k_minus16 = 30; k_minus17 = 1200; k_minus6 = 0.909; k_minus7 = 50; k_minus8 = 120; k_plus16 = 1; k_plus17 = 1; k_plus6 = 0.0909
k_plus7 = 1; k_plus8 = 1; kcat1 = 1.5; kcat2 = 1.5; kcat3 = 1.5; kcat4 = 1.5; kcat5 = 0.6; kcat6 = 1.5; kcat7 = 1.5; n1 = 2

Events
- event_0000002: when time > 1000, set W = 0
- event_0000001: when time >= 500 and time <= 1000, set W = 1